LIMK2-Mediated Cofilin1 Phosphorylation Signals TGFB1-Induced GC InsensitivityPhospho-cofilin1 is implicated as a key link in the chain of signalling behavior of TGFB1-induced GC insensitivity
A Non-canonical Pathway with Potential for Safer Modulation of Transforming Growth Factor-β1 in Steroid-Resistant Airway Diseases. Meina Li, et al. iScience. 2019 Feb 22;12:232-246. PMC6360516, Figure 7

LIMK2-Mediated Cofilin1 Phosphorylation Signals TGF-β1-Induced GC InsensitivityPhospho-cofilin1 is implicated as a key link in the chain of signalling behavior of TGF-β1-induced GC insensitivity. The activation of LIMK2 appears to be independent of known upstream regulators ROCK or Cdc42. Phospho-cofilin1-activated PLD mediates SMRT induction, which limits GR target gene regulation. The interventions including small-molecule inhibitors and siRNA are summarized in boxes.

Candidate Homo sapiens genes, from OCR of the figure and alias matching: CDC42, LIMK2, LPA
